Reaction: H2O + Cyromazine <-> NH3 + N-Cyclopropylammeline (SABIO-RK)
Pathways: Atrazine degradation; Microbial metabolism in diverse environments
KEGG Reaction: R06970